Organism: Homo sapiens
Assembly: Heterotetramer

Components:
- CACNA2D1 processed chain (Voltage-dependent calcium channel subunit alpha-2/delta-1, UniProt P54289-PRO_0000005001), 1 copy
- CACNA2D1 processed chain (Voltage-dependent calcium channel subunit alpha-2/delta-1, UniProt P54289-PRO_0000005002), 1 copy
- CACNB2 (Voltage-dependent L-type calcium channel subunit beta-2, UniProt Q08289), 1 copy
- CACNA1C (Voltage-dependent L-type calcium channel subunit alpha-1C, UniProt Q13936), 1 copy

Disease: Timothy syndrome is a multi-system disorder characterized by cardiac, hand, facial and neurodevelopmental features that include QT prolongation, webbed fingers and toes, flattened nasal bridge, low-set ears, small upper jaw, thin upper lip, and characteristic features of autism or autistic spectrum disorders. Less than 20 cases have been reported worldwide. Timothy syndrome is caused by mutations in the CACNA1C gene and is inherited as autosomal dominant trait [MONDO:0010979].
Rhea reactions: RHEA:29671
ChEMBL targets: CHEMBL4106164
Evidence: biological system reconstruction evidence based on orthology evidence used in manual assertion (ECO:0005544)
References: PMID 27481713, PMID 15111104, PMID 16382099, PMID 16299511, PMID 34072954

Complex: Cav1.2 voltage-gated calcium channel complex, CACNA2D1-CACNB2 variant
Complex Portal accession: CPX-3195
Also called: Calcium channel, L type, cardiac muscle complex; Cardiac muscle dihydropyridin receptor complex; Cardiac muscle VGCC complex

Voltage‐gated calcium channel which reacts to membrane depolarization by opening to allow Ca2+ to move down an electrochemical gradient. The L-type, high voltage-activated Cav1.2 channel is responsible for excitation-contraction (E-C) coupling of cardiac and, to some extent, smooth muscle. It relays an excitatory depolarization in the T-tubular membrane to the calcium release channel in the sarcoplasmatic membrane. More specifically, rapid depolarization-induced conformational changes of the complex stimulates calcium efflux from the sarcoplasmatic reticulum through the Ryanodine 2 complex (CPX-3156) calcium release channel, which subsequently triggers the contractile apparatus until the calcium concentration is reduced again due to re-uptake into the sarcoplasmic reticulum by the Ca2+-ATPase, ATP2A1 (O14983).

Properties: Total molecular mass of 540 kDa. The complex is comprised of two distinct portions, a heart-shaped body and a 'finger' domain extending from a density at the tip ('nose') of the body domain. The transmembrane regions of the alpha1 subunits all share the canonical voltage-gated ion channel fold, consisting of four homologous repeats, each containing six transmembrane helices (S1-S6), are interwoven in a domain-swapped manner. The four sets of S5 and S6 segments enclose the central pore domain, which is responsible for the selective Ca2+ permeation. The S1-S4 segments in each repeat constitute the voltage sensing domains that undergo conformational shifts in response to membrane potential changes, transmitting the electric signals to pore gating. Beta subunits bind via their guanylate kinase domain to the alpha1 subunit, increasing folding of the channels and protecting the channels from endoplasmic reticulum‐associated proteasomal degradation. The alpha2delta subunit produces an additional increase in current density. Calmodulin binds to the Q motif of CACNA1C and acts as a Ca2+ sensor. Ca(2+)/CaM mediates a negative feedback regulation of the channel. CaBP1 (Q9NZU7) antagonizes the action of calmodulin by binding to the same sites in the C-terminal domain of CACNA1C.

Gene Ontology: voltage-gated calcium channel activity (GO:0005245); L-type voltage-gated calcium channel complex (GO:1990454); calcium ion transmembrane transport (GO:0070588); positive regulation of muscle contraction (GO:0045933); calcium ion binding (GO:0005509)